iSbBS512_1146: Transport, Outer Membrane Porin (part 1 of 2)
Organism: Shigella boydii CDC 3083-94
271 reactions and 6 genes.

1. 2,3-diaminopropionate transport via diffusion (23DAPPAtex)
   2,3-diaminopropionate [extracellular space] <-> 2,3-diaminopropionate [periplasm]
   Genes: phoE [SbBS512_E0238] or ompF [SbBS512_E2389] or ompN [SbBS512_E1614] or ompC [SbBS512_E0724]

2. Meso-2,6-Diaminoheptanedioate transport via diffusion (extracellular to periplasm) (26DAHtex)
   Meso-2,6-Diaminoheptanedioate [extracellular space] <-> Meso-2,6-Diaminoheptanedioate [periplasm]
   Genes: phoE [SbBS512_E0238] or ompF [SbBS512_E2389] or ompN [SbBS512_E1614] or ompC [SbBS512_E0724]

3. (R)-Propane-1,2-diol transport via diffusion (extracellular to periplasm) (12PPDRtex)
   (R)-Propane-1,2-diol [extracellular space] <-> (R)-Propane-1,2-diol [periplasm]
   Genes: phoE [SbBS512_E0238] or ompF [SbBS512_E2389] or ompN [SbBS512_E1614] or ompC [SbBS512_E0724]

4. (S)-Propane-1,2-diol transport via diffusion (extracellular to periplasm) (12PPDStex)
   (S)-Propane-1,2-diol [extracellular space] <-> (S)-Propane-1,2-diol [periplasm]
   Genes: phoE [SbBS512_E0238] or ompF [SbBS512_E2389] or ompN [SbBS512_E1614] or ompC [SbBS512_E0724]

5. 23cAMP transport via diffusion (extracellular to periplasm) (23CAMPtex)
   2',3'-Cyclic AMP [extracellular space] <-> 2',3'-Cyclic AMP [periplasm]
   Genes: phoE [SbBS512_E0238] or ompF [SbBS512_E2389] or ompN [SbBS512_E1614] or ompC [SbBS512_E0724]

6. 23cCMP transport via diffusion (extracellular to periplasm) (23CCMPtex)
   2',3'-Cyclic CMP [extracellular space] <-> 2',3'-Cyclic CMP [periplasm]
   Genes: phoE [SbBS512_E0238] or ompF [SbBS512_E2389] or ompN [SbBS512_E1614] or ompC [SbBS512_E0724]

7. 23cGMP transport via diffusion (extracellular to periplasm) (23CGMPtex)
   2',3'-Cyclic GMP [extracellular space] <-> 2',3'-Cyclic GMP [periplasm]
   Genes: phoE [SbBS512_E0238] or ompF [SbBS512_E2389] or ompN [SbBS512_E1614] or ompC [SbBS512_E0724]

8. 23cUMP transport via diffusion (extracellular to periplasm) (23CUMPtex)
   2',3'-Cyclic UMP [extracellular space] <-> 2',3'-Cyclic UMP [periplasm]
   Genes: phoE [SbBS512_E0238] or ompF [SbBS512_E2389] or ompN [SbBS512_E1614] or ompC [SbBS512_E0724]

9. 3-hydroxypropionate transport via diffusion (extracellular to periplasm) (3HPPtex)
   3-Hydroxypropanoate [extracellular space] <-> 3-Hydroxypropanoate [periplasm]
   Genes: ompN [SbBS512_E1614] or ompF [SbBS512_E2389] or ompC [SbBS512_E0724] or phoE [SbBS512_E0238]

10. Dihydroxyphenylacetaldehyde transport via diffusion (extracellular to periplasm) (34dhpactex)
   3,4-Dihydroxyphenylacetaldehyde [extracellular space] <-> 3,4-Dihydroxyphenylacetaldehyde [periplasm]
   Genes: phoE [SbBS512_E0238] or ompF [SbBS512_E2389] or ompN [SbBS512_E1614] or ompC [SbBS512_E0724]

11. 3AMP transport via diffusion (extracellular to periplasm) (3AMPtex)
   3 AMP [extracellular space] <-> 3 AMP [periplasm]
   Genes: phoE [SbBS512_E0238] or ompF [SbBS512_E2389] or ompN [SbBS512_E1614] or ompC [SbBS512_E0724]

12. 3CMP transport via diffusion (extracellular to periplasm) (3CMPtex)
   3 CMP [extracellular space] <-> 3 CMP [periplasm]
   Genes: phoE [SbBS512_E0238] or ompF [SbBS512_E2389] or ompN [SbBS512_E1614] or ompC [SbBS512_E0724]

13. 3GMP transport via diffusion (extracellular to periplasm) (3GMPtex)
   Guanosine 3 phosphate [extracellular space] <-> Guanosine 3 phosphate [periplasm]
   Genes: ompF [SbBS512_E2389] or ompN [SbBS512_E1614] or ompC [SbBS512_E0724] or phoE [SbBS512_E0238]

14. 4-aminobutyrate transport via diffusion (extracellular to periplasm) (ABUTtex)
   4-Aminobutanoate [extracellular space] <-> 4-Aminobutanoate [periplasm]
   Genes: phoE [SbBS512_E0238] or ompF [SbBS512_E2389] or ompN [SbBS512_E1614] or ompC [SbBS512_E0724]

15. LalaDgluMdap (tripeptide) transport via diffusion (extracellular to periplasm) (3PEPTtex)
   L-alanine-D-glutamate-meso-2,6-diaminoheptanedioate [extracellular space] <-> L-alanine-D-glutamate-meso-2,6-diaminoheptanedioate [periplasm]
   Genes: phoE [SbBS512_E0238] or ompF [SbBS512_E2389] or ompN [SbBS512_E1614] or ompC [SbBS512_E0724]

16. 3UMP transport via diffusion (extracellular to periplasm) (3UMPtex)
   3 UMP [extracellular space] <-> 3 UMP [periplasm]
   Genes: phoE [SbBS512_E0238] or ompF [SbBS512_E2389] or ompN [SbBS512_E1614] or ompC [SbBS512_E0724]

17. 4-hydroxyphenylacetaldehyde transport via diffusion (extracellular to periplasm) (4HOXPACDtex)
   4-Hydroxyphenylacetaldehyde [extracellular space] <-> 4-Hydroxyphenylacetaldehyde [periplasm]
   Genes: phoE [SbBS512_E0238] or ompF [SbBS512_E2389] or ompN [SbBS512_E1614] or ompC [SbBS512_E0724]

18. LalaDgluMdapDala (pentapeptide) transport via diffusion (extracellular to periplasm) (4PEPTtex)
   L-alanine-D-glutamate-meso-2,6-diaminoheptanedioate-D-alanine [extracellular space] <-> L-alanine-D-glutamate-meso-2,6-diaminoheptanedioate-D-alanine [periplasm]
   Genes: phoE [SbBS512_E0238] or ompF [SbBS512_E2389] or ompN [SbBS512_E1614] or ompC [SbBS512_E0724]

19. 5-Dehydro-D-gluconate transport via diffusion (extracellular to periplasm) (5DGLCNtex)
   5-Dehydro-D-gluconate [extracellular space] <-> 5-Dehydro-D-gluconate [periplasm]
   Genes: phoE [SbBS512_E0238] or ompF [SbBS512_E2389] or ompC [SbBS512_E0724] or ompN [SbBS512_E1614]

20. Acetoacetate transport via diffusion (extracellular to periplasm) (ACACtex)
   Acetoacetate [extracellular space] <-> Acetoacetate [periplasm]
   Genes: phoE [SbBS512_E0238] or ompF [SbBS512_E2389] or ompN [SbBS512_E1614] or ompC [SbBS512_E0724]

21. Acetaldehyde transport via diffusion (extracellular to periplasm) (ACALDtex)
   Acetaldehyde [extracellular space] <-> Acetaldehyde [periplasm]
   Genes: phoE [SbBS512_E0238] or ompF [SbBS512_E2389] or ompN [SbBS512_E1614] or ompC [SbBS512_E0724]

22. 5-Methylthio-D-ribose transport via proton diffusion (extracellular to periplasm) (5MTRtex)
   5-Methylthio-D-ribose [extracellular space] <-> 5-Methylthio-D-ribose [periplasm]
   Genes: ompN [SbBS512_E1614] or ompF [SbBS512_E2389] or ompC [SbBS512_E0724] or phoE [SbBS512_E0238]

23. N-acetyl-D-galactosamine 1-phosphate transport via diffusion (extracellular to periplasm) (ACGAL1Ptex)
   N-Acetyl-D-galactosamine 1-phosphate [extracellular space] <-> N-Acetyl-D-galactosamine 1-phosphate [periplasm]
   Genes: phoE [SbBS512_E0238] or ompF [SbBS512_E2389] or ompN [SbBS512_E1614] or ompC [SbBS512_E0724]

24. N-acetyl-D-galactosamine transport via diffusion (extracellular to periplasm) (ACGALtex)
   N-Acetyl-D-galactosamine [extracellular space] <-> N-Acetyl-D-galactosamine [periplasm]
   Genes: phoE [SbBS512_E0238] or ompF [SbBS512_E2389] or ompN [SbBS512_E1614] or ompC [SbBS512_E0724]

25. N-acetyl-D-glucosamine 1-phosphate transport via diffusion (extracellular to periplasm) (ACGAM1Ptex)
   N-Acetyl-D-glucosamine 1-phosphate [extracellular space] <-> N-Acetyl-D-glucosamine 1-phosphate [periplasm]
   Genes: phoE [SbBS512_E0238] or ompF [SbBS512_E2389] or ompN [SbBS512_E1614] or ompC [SbBS512_E0724]

26. N-Acetyl-D-glucosamine transport via diffusion (extracellular to periplasm) (ACGAtex)
   N-Acetyl-D-glucosamine [extracellular space] <-> N-Acetyl-D-glucosamine [periplasm]
   Genes: phoE [SbBS512_E0238] or ompF [SbBS512_E2389] or ompN [SbBS512_E1614] or ompC [SbBS512_E0724]

27. N-acetyl-D-mannosamine transport via diffusion (extracellular to periplasm) (ACMANAtex)
   N-Acetyl-D-mannosamine [extracellular space] <-> N-Acetyl-D-mannosamine [periplasm]
   Genes: phoE [SbBS512_E0238] or ompF [SbBS512_E2389] or ompN [SbBS512_E1614] or ompC [SbBS512_E0724]

28. N-acetylmuramate transport via diffusion (extracellular to periplasm) (ACMUMtex)
   N-Acetylmuramate [extracellular space] -> N-Acetylmuramate [periplasm]
   Genes: phoE [SbBS512_E0238] or ompF [SbBS512_E2389] or ompN [SbBS512_E1614] or ompC [SbBS512_E0724]

29. Agmatine transport via diffusion (extracellular to periplasm) (AGMtex)
   Agmatine [extracellular space] <-> Agmatine [periplasm]
   Genes: phoE [SbBS512_E0238] or ompF [SbBS512_E2389] or ompN [SbBS512_E1614] or ompC [SbBS512_E0724]

30. O-Acetyl-L-serine transport via diffusion (extracellular to periplasm) (ACSERtex)
   O-Acetyl-L-serine [extracellular space] <-> O-Acetyl-L-serine [periplasm]
   Genes: ompN [SbBS512_E1614] or ompC [SbBS512_E0724] or phoE [SbBS512_E0238] or ompF [SbBS512_E2389]

31. Acetate transport via diffusion (extracellular to periplasm) (ACtex)
   Acetate [extracellular space] <-> Acetate [periplasm]
   Genes: phoE [SbBS512_E0238] or ompF [SbBS512_E2389] or ompN [SbBS512_E1614] or ompC [SbBS512_E0724]

32. Adenine transport via diffusion (extracellular to periplasm) (ADEtex)
   Adenine [extracellular space] <-> Adenine [periplasm]
   Genes: phoE [SbBS512_E0238] or ompF [SbBS512_E2389] or ompN [SbBS512_E1614] or ompC [SbBS512_E0724]

33. Alpha-ketoglutarate transport via diffusion (extracellular to periplasm) (AKGtex)
   2-Oxoglutarate [extracellular space] <-> 2-Oxoglutarate [periplasm]
   Genes: phoE [SbBS512_E0238] or ompF [SbBS512_E2389] or ompN [SbBS512_E1614] or ompC [SbBS512_E0724]

34. D-alanyl-D-alanine (DalaDala) transport via diffusion (extracellular to periplasm) (ALAALAtex)
   D-Alanyl-D-alanine [extracellular space] <-> D-Alanyl-D-alanine [periplasm]
   Genes: phoE [SbBS512_E0238] or ompF [SbBS512_E2389] or ompN [SbBS512_E1614] or ompC [SbBS512_E0724]

35. L-alanine transport via diffusion (extracellular to periplasm) (ALAtex)
   L-Alanine [extracellular space] <-> L-Alanine [periplasm]
   Genes: phoE [SbBS512_E0238] or ompF [SbBS512_E2389] or ompN [SbBS512_E1614] or ompC [SbBS512_E0724]

36. Allantoin transport via diffusion (extracellular to periplasm) (ALLTNtex)
   Allantoin [extracellular space] <-> Allantoin [periplasm]
   Genes: phoE [SbBS512_E0238] or ompF [SbBS512_E2389] or ompN [SbBS512_E1614] or ompC [SbBS512_E0724]

37. Allose transport via diffusion (extracellular to periplasm) (ALLtex)
   D-Allose [extracellular space] <-> D-Allose [periplasm]
   Genes: phoE [SbBS512_E0238] or ompF [SbBS512_E2389] or ompN [SbBS512_E1614] or ompC [SbBS512_E0724]

38. L-arginine transport via diffusion (extracellular to periplasm) (ARGtex)
   L-Arginine [extracellular space] <-> L-Arginine [periplasm]
   Genes: phoE [SbBS512_E0238] or ompF [SbBS512_E2389] or ompN [SbBS512_E1614] or ompC [SbBS512_E0724]

39. AMP transport via diffusion (extracellular to periplasm) (AMPtex)
   AMP [extracellular space] <-> AMP [periplasm]
   Genes: ompC [SbBS512_E0724] or ompF [SbBS512_E2389] or ompN [SbBS512_E1614] or phoE [SbBS512_E0238]

40. GlcNAc-anhMurNAc transport via diffusion (extracellular to periplasm) (ANHGMtex)
   N-Acetyl-D-glucosamine(anhydrous)N-Acetylmuramic acid [extracellular space] <-> N-Acetyl-D-glucosamine(anhydrous)N-Acetylmuramic acid [periplasm]
   Genes: phoE [SbBS512_E0238] or ompF [SbBS512_E2389] or ompN [SbBS512_E1614] or ompC [SbBS512_E0724]

41. L-ascorbate transport via diffusion (extracellular to periplasm) (ASCBtex)
   L-Ascorbate [extracellular space] <-> L-Ascorbate [periplasm]
   Genes: phoE [SbBS512_E0238] or ompF [SbBS512_E2389] or ompN [SbBS512_E1614] or ompC [SbBS512_E0724]

42. L-asparagine transport via diffusion (extracellular to periplasm) (ASNtex)
   L-Asparagine [extracellular space] <-> L-Asparagine [periplasm]
   Genes: phoE [SbBS512_E0238] or ompF [SbBS512_E2389] or ompN [SbBS512_E1614] or ompC [SbBS512_E0724]

43. Arsenite transport via diffusion (extracellular to periplasm) (ASO3tex)
   Arsenite [extracellular space] <-> Arsenite [periplasm]
   Genes: phoE [SbBS512_E0238] or ompF [SbBS512_E2389] or ompN [SbBS512_E1614] or ompC [SbBS512_E0724]

44. L-aspartate transport via diffusion (extracellular to periplasm) (ASPtex)
   L-Aspartate [extracellular space] <-> L-Aspartate [periplasm]
   Genes: phoE [SbBS512_E0238] or ompF [SbBS512_E2389] or ompN [SbBS512_E1614] or ompC [SbBS512_E0724]

45. Beta-alanine transport via diffusion (extracellular to periplasm) (BALAtex)
   Beta-Alanine [extracellular space] <-> Beta-Alanine [periplasm]
   Genes: phoE [SbBS512_E0238] or ompF [SbBS512_E2389] or ompN [SbBS512_E1614] or ompC [SbBS512_E0724]

46. Arbutin transport via diffusion (extracellular to periplasm) (ARBTtex)
   Arbutin [extracellular space] -> Arbutin [periplasm]
   Genes: ompC [SbBS512_E0724] or ompN [SbBS512_E1614] or phoE [SbBS512_E0238] or ompF [SbBS512_E2389]

47. L-arabinose transport via diffusion (extracellular to periplasm) (ARBtex)
   L-Arabinose [extracellular space] <-> L-Arabinose [periplasm]
   Genes: phoE [SbBS512_E0238] or ompF [SbBS512_E2389] or ompN [SbBS512_E1614] or ompC [SbBS512_E0724]

48. Biotin transport via diffusion (extracellular to periplasm) (BTNtex)
   Biotin [extracellular space] <-> Biotin [periplasm]
   Genes: ompC [SbBS512_E0724] or ompN [SbBS512_E1614] or phoE [SbBS512_E0238] or ompF [SbBS512_E2389]

49. Butanesulfonate transport via diffusion (extracellular to periplasm) (BUTSO3tex)
   Butanesulfonate [extracellular space] <-> Butanesulfonate [periplasm]
   Genes: phoE [SbBS512_E0238] or ompF [SbBS512_E2389] or ompN [SbBS512_E1614] or ompC [SbBS512_E0724]

50. Butyrate transport via diffusion (extracellular to periplasm) (BUTtex)
   Butyrate (n-C4:0) [extracellular space] <-> Butyrate (n-C4:0) [periplasm]
   Genes: phoE [SbBS512_E0238] or ompF [SbBS512_E2389] or ompN [SbBS512_E1614] or ompC [SbBS512_E0724]

51. Calcium (Ca+2) transport via diffusion (extracellular to periplasm) (CA2tex), EC 3.6.3.8
   Calcium [extracellular space] <-> Calcium [periplasm]
   Genes: phoE [SbBS512_E0238] or ompF [SbBS512_E2389] or ompN [SbBS512_E1614] or ompC [SbBS512_E0724]

52. Chloride (Cl-1) transport via diffusion (extracellular to periplasm) (CLtex)
   Chloride [extracellular space] <-> Chloride [periplasm]
   Genes: phoE [SbBS512_E0238] or ompF [SbBS512_E2389] or ompN [SbBS512_E1614] or ompC [SbBS512_E0724]

53. CMP transport via diffusion (extracellular to periplasm) (CMPtex)
   CMP [extracellular space] <-> CMP [periplasm]
   Genes: phoE [SbBS512_E0238] or ompF [SbBS512_E2389] or ompN [SbBS512_E1614] or ompC [SbBS512_E0724]

54. Chloramphenicol transport via diffusion (extracellular to periplasm) (CMtex)
   Chloramphenicol [extracellular space] <-> Chloramphenicol [periplasm]
   Genes: ompN [SbBS512_E1614] or ompC [SbBS512_E0724] or ompF [SbBS512_E2389] or phoE [SbBS512_E0238]

55. CO2 transport via diffusion (extracellular to periplasm) (CO2tex)
   CO2 [extracellular space] <-> CO2 [periplasm]
   Genes: phoE [SbBS512_E0238] or ompF [SbBS512_E2389] or ompN [SbBS512_E1614] or ompC [SbBS512_E0724]

56. Cadmium (Cd+2) transport via diffusion (extracellular to periplasm) (CD2tex)
   Cadmium [extracellular space] <-> Cadmium [periplasm]
   Genes: phoE [SbBS512_E0238] or ompF [SbBS512_E2389] or ompN [SbBS512_E1614] or ompC [SbBS512_E0724]

57. Cobalt (Co+2) transport via diffusion (extracellular to periplasm) (COBALT2tex)
   Co2+ [extracellular space] <-> Co2+ [periplasm]
   Genes: phoE [SbBS512_E0238] or ompF [SbBS512_E2389] or ompN [SbBS512_E1614] or ompC [SbBS512_E0724]

58. Copper (Cu+1) transport via diffusion (extracellular to periplasm) (CUtex)
   Cu+ [extracellular space] <-> Cu+ [periplasm]
   Genes: phoE [SbBS512_E0238] or ompF [SbBS512_E2389] or ompN [SbBS512_E1614] or ompC [SbBS512_E0724]

59. L-Cysteinylglycine transport via diffusion (extracellular to periplasm) (CGLYtex)
   Cys Gly [extracellular space] <-> Cys Gly [periplasm]
   Genes: phoE [SbBS512_E0238] or ompF [SbBS512_E2389] or ompN [SbBS512_E1614] or ompC [SbBS512_E0724]

60. Choline transport via diffusion (extracellular to periplasm) (CHLtex)
   Choline [extracellular space] <-> Choline [periplasm]
   Genes: phoE [SbBS512_E0238] or ompF [SbBS512_E2389] or ompN [SbBS512_E1614] or ompC [SbBS512_E0724]

61. Chitobiose transport via diffusion (extracellular to periplasm) (CHTBStex)
   N,N'-diacetylchitobiose [extracellular space] <-> N,N'-diacetylchitobiose [periplasm]
   Genes: ompC [SbBS512_E0724] or ompF [SbBS512_E2389] or ompN [SbBS512_E1614] or phoE [SbBS512_E0238]

62. Citrate transport via diffusion (extracellular to periplasm) (CITtex)
   Citrate [extracellular space] <-> Citrate [periplasm]
   Genes: phoE [SbBS512_E0238] or ompF [SbBS512_E2389] or ompN [SbBS512_E1614] or ompC [SbBS512_E0724]

63. D-carnitine transport via diffusion (extracellular to periplasm) (CRNDtex)
   D-Carnitine [extracellular space] <-> D-Carnitine [periplasm]
   Genes: ompN [SbBS512_E1614] or ompC [SbBS512_E0724] or ompF [SbBS512_E2389] or phoE [SbBS512_E0238]

64. L-carnitine transport via diffusion (extracellular to periplasm) (CRNtex)
   L-Carnitine [extracellular space] <-> L-Carnitine [periplasm]
   Genes: phoE [SbBS512_E0238] or ompF [SbBS512_E2389] or ompN [SbBS512_E1614] or ompC [SbBS512_E0724]

65. Cytosine transport via diffusion (extracellular to periplasm) (CSNtex)
   Cytosine [extracellular space] <-> Cytosine [periplasm]
   Genes: phoE [SbBS512_E0238] or ompF [SbBS512_E2389] or ompN [SbBS512_E1614] or ompC [SbBS512_E0724]

66. Copper (Cu+2) transport via diffusion (extracellular to periplasm) (CU2tex)
   Copper [extracellular space] <-> Copper [periplasm]
   Genes: ompC [SbBS512_E0724] or phoE [SbBS512_E0238] or ompF [SbBS512_E2389] or ompN [SbBS512_E1614]

67. Cyanide transport via diffusion (extracellular to periplasm) (CYANtex)
   Hydrogen cyanide [extracellular space] <-> Hydrogen cyanide [periplasm]
   Genes: phoE [SbBS512_E0238] or ompF [SbBS512_E2389] or ompN [SbBS512_E1614] or ompC [SbBS512_E0724]

68. Decanoate transport via diffusion (extracellular to periplasm) (DCAtex)
   Decanoate (n-C10:0) [extracellular space] <-> Decanoate (n-C10:0) [periplasm]
   Genes: phoE [SbBS512_E0238] or ompF [SbBS512_E2389] or ompN [SbBS512_E1614] or ompC [SbBS512_E0724]

69. DCMP transport via diffusion (extracellular to periplasm) (DCMPtex)
   DCMP [extracellular space] <-> DCMP [periplasm]
   Genes: phoE [SbBS512_E0238] or ompF [SbBS512_E2389] or ompN [SbBS512_E1614] or ompC [SbBS512_E0724]

70. 2-dehydro-3-deoxy-D-gluconate transport via diffusion (extracellular to periplasm) (DDGLCNtex)
   2-Dehydro-3-deoxy-D-gluconate [extracellular space] <-> 2-Dehydro-3-deoxy-D-gluconate [periplasm]
   Genes: ompF [SbBS512_E2389] or ompN [SbBS512_E1614] or ompC [SbBS512_E0724] or phoE [SbBS512_E0238]

71. Cyanate transport via diffusion (extracellular to periplasm) (CYNTtex)
   Cyanate [extracellular space] <-> Cyanate [periplasm]
   Genes: phoE [SbBS512_E0238] or ompF [SbBS512_E2389] or ompN [SbBS512_E1614] or ompC [SbBS512_E0724]

72. Dimethyl sulfoxide transport via diffusion (extracellular to periplasm) (DMSOtex)
   Dimethyl sulfoxide [extracellular space] <-> Dimethyl sulfoxide [periplasm]
   Genes: phoE [SbBS512_E0238] or ompF [SbBS512_E2389] or ompN [SbBS512_E1614] or ompC [SbBS512_E0724]

73. DGMP transport via diffusion (extracellular to periplasm) (DGMPtex)
   DGMP [extracellular space] <-> DGMP [periplasm]
   Genes: phoE [SbBS512_E0238] or ompF [SbBS512_E2389] or ompN [SbBS512_E1614] or ompC [SbBS512_E0724]

74. Deoxyguanosine transport via diffusion (extracellular to periplasm) (DGSNtex)
   Deoxyguanosine [extracellular space] <-> Deoxyguanosine [periplasm]
   Genes: phoE [SbBS512_E0238] or ompF [SbBS512_E2389] or ompN [SbBS512_E1614] or ompC [SbBS512_E0724]

75. Dimethyl sulfide transport via diffusion (extracellular to periplasm) (DMStex)
   Dimethyl sulfide [extracellular space] <-> Dimethyl sulfide [periplasm]
   Genes: phoE [SbBS512_E0238] or ompF [SbBS512_E2389] or ompN [SbBS512_E1614] or ompC [SbBS512_E0724]

76. Dopamine transport via diffusion (extracellular to periplasm) (DOPAtex)
   Dopamine [extracellular space] <-> Dopamine [periplasm]
   Genes: phoE [SbBS512_E0238] or ompF [SbBS512_E2389] or ompN [SbBS512_E1614] or ompC [SbBS512_E0724]

77. Doxorubicin transport via diffusion (extracellular to periplasm) (DOXRBCNtex)
   Doxorubicin [extracellular space] <-> Doxorubicin [periplasm]
   Genes: ompN [SbBS512_E1614] or ompC [SbBS512_E0724] or ompF [SbBS512_E2389] or phoE [SbBS512_E0238]

78. Dihydroxyacetone transport via diffusion (extracellular to periplasm) (DHAtex)
   Dihydroxyacetone [extracellular space] <-> Dihydroxyacetone [periplasm]
   Genes: phoE [SbBS512_E0238] or ompF [SbBS512_E2389] or ompN [SbBS512_E1614] or ompC [SbBS512_E0724]

79. D-serine transport via diffusion (extracellular to periplasm) (DSERtex)
   D-Serine [extracellular space] <-> D-Serine [periplasm]
   Genes: phoE [SbBS512_E0238] or ompF [SbBS512_E2389] or ompN [SbBS512_E1614] or ompC [SbBS512_E0724]

80. DTMP transport via diffusion (extracellular to periplasm) (DTMPtex)
   DTMP [extracellular space] <-> DTMP [periplasm]
   Genes: phoE [SbBS512_E0238] or ompF [SbBS512_E2389] or ompN [SbBS512_E1614] or ompC [SbBS512_E0724]

81. DUMP transport via diffusion (extracellular to periplasm) (DUMPtex)
   DUMP [extracellular space] <-> DUMP [periplasm]
   Genes: phoE [SbBS512_E0238] or ompF [SbBS512_E2389] or ompN [SbBS512_E1614] or ompC [SbBS512_E0724]

82. D-cysteine transport via diffusion (extracellular to periplasm) (CYSDtex)
   D-Cysteine [extracellular space] <-> D-Cysteine [periplasm]
   Genes: phoE [SbBS512_E0238] or ompF [SbBS512_E2389] or ompN [SbBS512_E1614] or ompC [SbBS512_E0724]

83. DIMP transport via diffusion (extracellular to periplasm) (DIMPtex)
   DIMP C10H12N4O7P [extracellular space] <-> DIMP C10H12N4O7P [periplasm]
   Genes: phoE [SbBS512_E0238] or ompF [SbBS512_E2389] or ompN [SbBS512_E1614] or ompC [SbBS512_E0724]

84. Deoxyinosine transport via diffusion (extracellular to periplasm) (DINStex)
   Deoxyinosine [extracellular space] <-> Deoxyinosine [periplasm]
   Genes: phoE [SbBS512_E0238] or ompF [SbBS512_E2389] or ompN [SbBS512_E1614] or ompC [SbBS512_E0724]

85. L-cysteine transport via diffusion (extracellular to periplasm) (CYStex)
   L-Cysteine [extracellular space] <-> L-Cysteine [periplasm]
   Genes: phoE [SbBS512_E0238] or ompF [SbBS512_E2389] or ompN [SbBS512_E1614] or ompC [SbBS512_E0724]

86. Ethanolamine transport via diffusion (extracellular) (ETHAtex)
   Ethanolamine [extracellular space] <-> Ethanolamine [periplasm]
   Genes: phoE [SbBS512_E0238] or ompF [SbBS512_E2389] or ompN [SbBS512_E1614] or ompC [SbBS512_E0724]

87. Ethanesulfonate transport via diffusion (extracellular to periplasm) (ETHSO3tex)
   Ethanesulfonate [extracellular space] <-> Ethanesulfonate [periplasm]
   Genes: phoE [SbBS512_E0238] or ompF [SbBS512_E2389] or ompN [SbBS512_E1614] or ompC [SbBS512_E0724]

88. Formaldehyde transport via diffusion (extracellular to periplasm) (FALDtex)
   Formaldehyde [extracellular space] <-> Formaldehyde [periplasm]
   Genes: phoE [SbBS512_E0238] or ompF [SbBS512_E2389] or ompN [SbBS512_E1614] or ompC [SbBS512_E0724]

89. Ethanol transport via diffusion (extracellular to periplasm) (ETOHtex)
   Ethanol [extracellular space] <-> Ethanol [periplasm]
   Genes: phoE [SbBS512_E0238] or ompF [SbBS512_E2389] or ompN [SbBS512_E1614] or ompC [SbBS512_E0724]

90. Fructose 6-phosphate transport via diffusion (extracellular to periplasm) (F6Ptex)
   D-Fructose 6-phosphate [extracellular space] <-> D-Fructose 6-phosphate [periplasm]
   Genes: phoE [SbBS512_E0238] or ompF [SbBS512_E2389] or ompN [SbBS512_E1614] or ompC [SbBS512_E0724]

91. Iron (II) transport via diffusion (extracellular to periplasm) (FE2tex)
   Fe2+ [extracellular space] <-> Fe2+ [periplasm]
   Genes: phoE [SbBS512_E0238] or ompF [SbBS512_E2389] or ompN [SbBS512_E1614] or ompC [SbBS512_E0724]

92. Cytidine transport via diffusion (extracellular to periplasm) (CYTDtex)
   Cytidine [extracellular space] <-> Cytidine [periplasm]
   Genes: phoE [SbBS512_E0238] or ompF [SbBS512_E2389] or ompN [SbBS512_E1614] or ompC [SbBS512_E0724]

93. Iron (III) transport via diffusion (extracellular to periplasm) (FE3tex)
   Iron (Fe3+) [extracellular space] <-> Iron (Fe3+) [periplasm]
   Genes: phoE [SbBS512_E0238] or ompF [SbBS512_E2389] or ompN [SbBS512_E1614] or ompC [SbBS512_E0724]

94. D-fructose transport via diffusion (extracellular to periplasm) (FRUtex)
   D-Fructose [extracellular space] <-> D-Fructose [periplasm]
   Genes: phoE [SbBS512_E0238] or ompF [SbBS512_E2389] or ompN [SbBS512_E1614] or ompC [SbBS512_E0724]

95. L-fucose transport via diffusion (extracellular to periplasm) (FUCtex)
   L-Fucose [extracellular space] <-> L-Fucose [periplasm]
   Genes: phoE [SbBS512_E0238] or ompF [SbBS512_E2389] or ompN [SbBS512_E1614] or ompC [SbBS512_E0724]

96. Fumarate transport via diffusion (extracellular to periplasm) (FUMtex)
   Fumarate [extracellular space] <-> Fumarate [periplasm]
   Genes: phoE [SbBS512_E0238] or ompF [SbBS512_E2389] or ompN [SbBS512_E1614] or ompC [SbBS512_E0724]

97. Fusidic acid transport via diffusion (extracellular to periplasm) (FUSAtex)
   Fusidic acid [extracellular space] <-> Fusidic acid [periplasm]
   Genes: ompN [SbBS512_E1614] or ompC [SbBS512_E0724] or ompF [SbBS512_E2389] or phoE [SbBS512_E0238]

98. D-glucose 1-phosphate transport via diffusion (G1Ptex)
   D-Glucose 1-phosphate [extracellular space] <-> D-Glucose 1-phosphate [periplasm]
   Genes: phoE [SbBS512_E0238] or ompF [SbBS512_E2389] or ompN [SbBS512_E1614] or ompC [SbBS512_E0724]

99. D-lactate transport via diffusion (extracellular to periplasm) (D_LACtex)
   D-Lactate [extracellular space] <-> D-Lactate [periplasm]
   Genes: phoE [SbBS512_E0238] or ompF [SbBS512_E2389] or ompN [SbBS512_E1614] or ompC [SbBS512_E0724]

100. Formate transport via diffusion (extracellular to periplasm) (FORtex)
   Formate [extracellular space] <-> Formate [periplasm]
   Genes: phoE [SbBS512_E0238] or ompF [SbBS512_E2389] or ompN [SbBS512_E1614] or ompC [SbBS512_E0724]

101. Glycero-3-phosphocholine transport via diffusion (extracellular to periplasm) (G3PCtex)
   Sn-Glycero-3-phosphocholine [extracellular space] <-> Sn-Glycero-3-phosphocholine [periplasm]
   Genes: phoE [SbBS512_E0238] or ompF [SbBS512_E2389] or ompN [SbBS512_E1614] or ompC [SbBS512_E0724]

102. Fructoselysine transporter via diffusion (extracellular) (FRULYStex)
   Fructoselysine [extracellular space] <-> Fructoselysine [periplasm]
   Genes: phoE [SbBS512_E0238] or ompF [SbBS512_E2389] or ompN [SbBS512_E1614] or ompC [SbBS512_E0724]

103. D-fructuronate transport via diffusion (extracellular) (FRUURtex)
   D-Fructuronate [extracellular space] <-> D-Fructuronate [periplasm]
   Genes: phoE [SbBS512_E0238] or ompF [SbBS512_E2389] or ompN [SbBS512_E1614] or ompC [SbBS512_E0724]

104. Glycero-3-phosphoethanolamine transport via diffusion (extracellular to periplasm) (G3PEtex)
   Sn-Glycero-3-phosphoethanolamine [extracellular space] <-> Sn-Glycero-3-phosphoethanolamine [periplasm]
   Genes: ompF [SbBS512_E2389] or ompN [SbBS512_E1614] or ompC [SbBS512_E0724] or phoE [SbBS512_E0238]

105. Glucose 6-phosphate transport via diffusion (extracellular to periplasm) (G6Ptex)
   D-Glucose 6-phosphate [extracellular space] <-> D-Glucose 6-phosphate [periplasm]
   Genes: phoE [SbBS512_E0238] or ompF [SbBS512_E2389] or ompN [SbBS512_E1614] or ompC [SbBS512_E0724]

106. Glycerophoglycerol transport via diffusion (extracellular to periplasm) (G3PGtex)
   Glycerophosphoglycerol [extracellular space] <-> Glycerophosphoglycerol [periplasm]
   Genes: phoE [SbBS512_E0238] or ompF [SbBS512_E2389] or ompN [SbBS512_E1614] or ompC [SbBS512_E0724]

107. Glycero-3-phospho-1-inositol transport via diffusion (extracellular to periplasm) (G3PItex)
   Sn-Glycero-3-phospho-1-inositol [extracellular space] <-> Sn-Glycero-3-phospho-1-inositol [periplasm]
   Genes: phoE [SbBS512_E0238] or ompF [SbBS512_E2389] or ompN [SbBS512_E1614] or ompC [SbBS512_E0724]

108. D-galactose 1-phosphate transport via diffusion (extracellular to periplasm) (GAL1Ptex)
   Alpha-D-Galactose 1-phosphate [extracellular space] <-> Alpha-D-Galactose 1-phosphate [periplasm]
   Genes: phoE [SbBS512_E0238] or ompF [SbBS512_E2389] or ompN [SbBS512_E1614] or ompC [SbBS512_E0724]

109. Beta D-galactose transport via diffusion (extracellular to periplasm) (GALBDtex)
   Beta D-Galactose [extracellular space] <-> Beta D-Galactose [periplasm]
   Genes: phoE [SbBS512_E0238] or ompF [SbBS512_E2389] or ompN [SbBS512_E1614] or ompC [SbBS512_E0724]

110. Glycerophosphserine transport via diffusion (extracellular to periplasm) (G3PStex)
   Glycerophosphoserine [extracellular space] <-> Glycerophosphoserine [periplasm]
   Genes: phoE [SbBS512_E0238] or ompF [SbBS512_E2389] or ompN [SbBS512_E1614] or ompC [SbBS512_E0724]

111. L-galactonate transport via diffusion (extracellular to periplasm) (GALCTNLtex)
   L-Galactonate [extracellular space] <-> L-Galactonate [periplasm]
   Genes: ompC [SbBS512_E0724] or ompN [SbBS512_E1614] or ompF [SbBS512_E2389] or phoE [SbBS512_E0238]

112. D-galactonate transport via diffusion (extracellular to periplasm) (GALCTNtex)
   D-Galactonate [extracellular space] <-> D-Galactonate [periplasm]
   Genes: phoE [SbBS512_E0238] or ompF [SbBS512_E2389] or ompN [SbBS512_E1614] or ompC [SbBS512_E0724]

113. D-galactarte transport via diffusion (extracellular to periplasm) (GALCTtex)
   D-Galactarate [extracellular space] <-> D-Galactarate [periplasm]
   Genes: phoE [SbBS512_E0238] or ompF [SbBS512_E2389] or ompN [SbBS512_E1614] or ompC [SbBS512_E0724]

114. Galactitol transport via diffusion (extracellular to periplasm) (GALTtex)
   Galactitol [extracellular space] <-> Galactitol [periplasm]
   Genes: phoE [SbBS512_E0238] or ompF [SbBS512_E2389] or ompN [SbBS512_E1614] or ompC [SbBS512_E0724]

115. D-galacturonate transport via diffusion (extracellular to periplasm) (GALURtex)
   D-Galacturonate [extracellular space] <-> D-Galacturonate [periplasm]
   Genes: phoE [SbBS512_E0238] or ompF [SbBS512_E2389] or ompN [SbBS512_E1614] or ompC [SbBS512_E0724]

116. D-glucarate transport via diffusion (extracellular to periplasm) (GLCRtex)
   D-Glucarate [extracellular space] <-> D-Glucarate [periplasm]
   Genes: phoE [SbBS512_E0238] or ompF [SbBS512_E2389] or ompN [SbBS512_E1614] or ompC [SbBS512_E0724]

117. D-glucuronate 1-phosphate transport via diffusion (extracellular to periplasm) (GLCUR1Ptex)
   D-Glucuronate 1-phosphate [extracellular space] <-> D-Glucuronate 1-phosphate [periplasm]
   Genes: phoE [SbBS512_E0238] or ompF [SbBS512_E2389] or ompN [SbBS512_E1614] or ompC [SbBS512_E0724]

118. D-glucuronat transport via diffusion (extracellular to periplasm) (GLCURtex)
   D-Glucuronate [extracellular space] <-> D-Glucuronate [periplasm]
   Genes: phoE [SbBS512_E0238] or ompF [SbBS512_E2389] or ompN [SbBS512_E1614] or ompC [SbBS512_E0724]

119. D-galactose transport via diffusion (extracellular to periplasm) (GALtex)
   D-Galactose [extracellular space] <-> D-Galactose [periplasm]
   Genes: phoE [SbBS512_E0238] or ompF [SbBS512_E2389] or ompN [SbBS512_E1614] or ompC [SbBS512_E0724]

120. D-glucosamine 6-phosphate transport via diffusion (extracellular to periplasm) (GAMAN6Ptex)
   D-Glucosamine 6-phosphate [extracellular space] <-> D-Glucosamine 6-phosphate [periplasm]
   Genes: phoE [SbBS512_E0238] or ompF [SbBS512_E2389] or ompN [SbBS512_E1614] or ompC [SbBS512_E0724]

121. Glucose transport via diffusion (extracellular to periplasm) (GLCtex)
   D-Glucose [extracellular space] <-> D-Glucose [periplasm]
   Genes: phoE [SbBS512_E0238] or ompF [SbBS512_E2389] or ompN [SbBS512_E1614] or ompC [SbBS512_E0724]

122. D-glucosamine transport via diffusion (extracellular to periplasm) (GAMtex)
   D-Glucosamine [extracellular space] <-> D-Glucosamine [periplasm]
   Genes: phoE [SbBS512_E0238] or ompF [SbBS512_E2389] or ompN [SbBS512_E1614] or ompC [SbBS512_E0724]

123. Gamma-butyrobetaine transport via diffusion (extracellular to periplasm) (GBBTNtex)
   Gamma-butyrobetaine [extracellular space] <-> Gamma-butyrobetaine [periplasm]
   Genes: phoE [SbBS512_E0238] or ompF [SbBS512_E2389] or ompN [SbBS512_E1614] or ompC [SbBS512_E0724]

124. L-glutamine transport via diffusion (extracellular to periplasm) (GLNtex)
   L-Glutamine [extracellular space] <-> L-Glutamine [periplasm]
   Genes: phoE [SbBS512_E0238] or ompF [SbBS512_E2389] or ompN [SbBS512_E1614] or ompC [SbBS512_E0724]

125. GDP transport via diffusion (extracellular to periplasm) (GDPtex)
   GDP [extracellular space] <-> GDP [periplasm]
   Genes: ompN [SbBS512_E1614] or ompC [SbBS512_E0724] or ompF [SbBS512_E2389] or phoE [SbBS512_E0238]

126. L-glutamate transport via diffusion (extracellular to periplasm) (GLUtex)
   L-Glutamate [extracellular space] <-> L-Glutamate [periplasm]
   Genes: phoE [SbBS512_E0238] or ompF [SbBS512_E2389] or ompN [SbBS512_E1614] or ompC [SbBS512_E0724]

127. Glyceraldehyde transport via diffusion (extracellular to periplasm) (GLYALDtex)
   D-Glyceraldehyde [extracellular space] <-> D-Glyceraldehyde [periplasm]
   Genes: phoE [SbBS512_E0238] or ompF [SbBS512_E2389] or ompN [SbBS512_E1614] or ompC [SbBS512_E0724]

128. D-gluconate transport via diffusion (extracellular to periplasm) (GLCNtex)
   D-Gluconate [extracellular space] <-> D-Gluconate [periplasm]
   Genes: phoE [SbBS512_E0238] or ompF [SbBS512_E2389] or ompN [SbBS512_E1614] or ompC [SbBS512_E0724]

129. D-glycerate transport via diffusion (extracellular to periplasm) (GLYCAtex)
   (R)-Glycerate [extracellular space] <-> (R)-Glycerate [periplasm]
   Genes: phoE [SbBS512_E0238] or ompF [SbBS512_E2389] or ompN [SbBS512_E1614] or ompC [SbBS512_E0724]

130. Glycine betaine transport via diffusion (extracellular to periplasm) (GLYBtex)
   Glycine betaine [extracellular space] <-> Glycine betaine [periplasm]
   Genes: phoE [SbBS512_E0238] or ompF [SbBS512_E2389] or ompN [SbBS512_E1614] or ompC [SbBS512_E0724]

131. Glycerol-2-phosphate transport via diffusion (extracellular to periplasm) (GLYC2Ptex)
   Glycerol 2-phosphate [extracellular space] <-> Glycerol 2-phosphate [periplasm]
   Genes: ompC [SbBS512_E0724] or phoE [SbBS512_E0238] or ompF [SbBS512_E2389] or ompN [SbBS512_E1614]

132. Glycerol-3-phosphate transport via diffusion (extracellular to periplasm) (GLYC3Ptex)
   Glycerol 3-phosphate [extracellular space] <-> Glycerol 3-phosphate [periplasm]
   Genes: phoE [SbBS512_E0238] or ompF [SbBS512_E2389] or ompN [SbBS512_E1614] or ompC [SbBS512_E0724]

133. Glycolate transport via diffusion (extracellular to periplasm) (GLYCLTtex)
   Glycolate [extracellular space] <-> Glycolate [periplasm]
   Genes: phoE [SbBS512_E0238] or ompF [SbBS512_E2389] or ompN [SbBS512_E1614] or ompC [SbBS512_E0724]

134. Glycerol transport via diffusion (extracellular to periplasm) (GLYCtex)
   Glycerol [extracellular space] <-> Glycerol [periplasm]
   Genes: phoE [SbBS512_E0238] or ompF [SbBS512_E2389] or ompN [SbBS512_E1614] or ompC [SbBS512_E0724]